A lipid-related gene of Macaca mulatta (LIPID MAPS Proteome Database).

Together, these records describe APOC2, apolipoprotein C-II (Macaca mulatta).